Interleukin 1 beta-induced calcium signaling via TRPA1 channels promotes mitogen-activated protein kinase-dependent mesangial cell proliferation
Interleukin 1 beta-induced calcium signaling via TRPA1 channels promotes mitogen-activated protein kinase-dependent mesangial cell proliferation. Hitesh Soni, et al. FASEB J. ;35(7):e21729-e21729. PMC8840840, F8

Schematic diagram proposing the signaling pathway by which IL-1β-induced activation of IL-1R1 triggers extracellular Ca2+ influx and succeeding activation of the MAP kinase mechanisms to promote glomerular mesangial cells (GMC) proliferation

Text mining of the figure suggests these Mus musculus genes: Il1b, Trpa1, ras
